Proposed model of ROS-mediated insulin signaling in mosquitoes
Reactive Oxygen Species-Dependent Cell Signaling Regulates the Mosquito Immune Response to Plasmodium falciparum. Win Surachetpong, et al. Antioxid Redox Signal. 2011 Mar 15;14(6):943-955. PMC3042311, F8

Proposed model of ROS-mediated insulin signaling in mosquitoes. (1) Human insulin signals in the mosquito midgut, (2) inducing the phosphorylation of MEK and Akt. (3) Activated MEK and Akt phosphorylate downstream effectors such as ERK and FOXO. (4) This signaling leads to increased ROS, which can positively feed back into the insulin/IGF-1 signaling pathway, increasing the phosphorylation of downstream effectors such as ERK and FOXO. (5) Ultimately, insulin/IGF-1 signaling, acting in part through increased ROS levels, leads to a decrease in the mosquito immune response and (6) a subsequent increase in parasite development in the mosquito midgut epithelium.

Text mining of the figure suggests these Homo sapiens genes: MAPK3, MAP2K1, MAP2K2, FOXO4, FOXO3, MAPK1, ROS1, FOXO1, AKT2, AKT1, AKT3, FOXO6
